MNXR100440: GT1a (cho) exchange

Reaction: a ganglioside GT1a (d18:1(4E)) [side 1] = a ganglioside GT1a (d18:1(4E)) [side 2]
Mass and charge balanced. Transport between compartments.

The same reaction in each source database:
- BiGG EX_gt1a_cho_e (GT1a (cho) exchange): GT1a [model boundary] = GT1a [extracellular]
- BiGG GT1Ate_cho (Gt1a hs transport): GT1a [extracellular] = GT1a [cytosol]
- BiGG GT1Atg_cho (Gt1a hs intracellular transport): GT1a [Golgi] = GT1a [cytosol]
